# PCDHB9
Organism: Homo sapiens
Protein name: Protocadherin beta-9

Ligands in cell-cell communication lists:
- PCDHB9 (Protocadherin beta-9): listed by CellChatDB v2; PCDH signalling; cell-cell contact; PMID 35253643, 32694982